1,3,7-trimethyl-5-hydroxyisourate (cpd35973) in ModelSEED biochemistry

formula C8H10N4O4, charge 0, mass 226.191; SMILES CN1C(=O)N(C)C2=NC(=O)N(C)C2(O)C1=O; InChIKey XNXQVRHXDIDGDT-UHFFFAOYSA-N

Synonyms: 5-hydroxy-1,3,7-trimethyl-5,7-dihydro-1H-purine-2,6,8(3H)-trione

MetaCyc CPD-16697; ChEBI 90885

Formed in:
- NADH + O2 + H+ + 1,3,7-Trimethyluric acid => H2O + NAD + 1,3,7-trimethyl-5-hydroxyisourate (rxn47409, EC 1.14.13.212)
Consumed in:
- H2O + 1,3,7-trimethyl-5-hydroxyisourate => H+ + 3,6,8-trimethyl-2-oxo-4-hydroxy-4-carboxy-5-ureidoimidazoline (rxn43653)